# Tilia americana pollen Drug Metabolism (SMP0128572)

Organism: Homo sapiens
Category: Metabolic

## Compounds and other labels in the diagram
Amino acids; Protein